Pathway figure: Downregulated transcripts related to P
Paper: Paracoccidioides brasiliensis presents metabolic reprogramming and secretes a serine proteinase during murine infection. Laurine Lacerda Pigosso, et al. Virulence. 2017;8(7):1417-1434. PMC5711425, F2

Caption: Schematic representation of downregulated transcripts related to P. brasiliensis cell wall homeostasis. Transcripts related to mannan metabolism was induced (PADG_04693) or repressed (PADG_07841). Transcripts encoding proteins related to glycan synthesis (PADG_07523, PADG_12370 and PADG_05870) were downregulated upon 6 h post- infection in mouse lung. Down-regulation of glycan synthesis can be triggered by downregulation of the Ras-dependent signaling pathway (PADG_07962) which activates chitin biosynthesis (indicated by arrow 1). Also, protein kinase C (pKC, PADG_07326) and calmodulin (PADG_07774) dependent signaling pathways can modulate chitin synthesis (indicated by arrows 1 and 3, respectively). Both are negativelly regulated in this condition. Transcripts encoding proteins related to chitin biosynthesis (PADG_06438, PADG_08636, PADG_07802, PADG_08120 and PADG_04485) were repressed; (PADG_12130) was induced. The downregulation of the cell wall synthesis is also evidenced by the negative regulation of transcripts encoding proteins related to the cellular destination of chitin synthase (PADG_04697, PADG_05937)and GPI anchoring (PADG_08703). Transcripts encoding proteins related to GPI synthesis wasrepressed (PADG_04786). Thoese transcripts are supplied in Tables S1 and 2. The MultiExperiment Viewer software V.4.8 (www.tm4.org/mev/) was used to group the compare data of expression ratios and color scale was adapted.
